Equation: an L-alpha-amino acid = a D-alpha-amino acid
Left side:
- an L-alpha-amino acid [L-α-amino acid zwitterion]: CHEBI:59869; formula C2H4NO2R, charge 0; SMILES *[C@H]([NH3+])C(=O)[O-]
Right side:
- a D-alpha-amino acid [D-α-amino acid zwitterion]: CHEBI:59871; formula C2H4NO2R, charge 0; SMILES *[C@@H]([NH3+])C(=O)[O-]
Reaction SMILES (left to right): *[C@H]([NH3+])C(=O)[O-]>>*[C@@H]([NH3+])C(=O)[O-]
Status: approved, chemically balanced.
General form of 23 reaction(s):
- L-proline = D-proline (RHEA:10680)
- L-serine = D-serine (RHEA:10980)
- L-ornithine = D-ornithine (RHEA:11584)
- L-methionine = D-methionine (RHEA:12492)
- L-glutamate = D-glutamate (RHEA:12813)
- L-threonine = D-threonine (RHEA:13913)
- L-aspartate = D-aspartate (RHEA:14973)
- L-arginine = D-arginine (RHEA:18069)
- L-alanine = D-alanine (RHEA:20249)
- L-lysine = D-lysine (RHEA:22864)
- L-isoleucine = D-allo-isoleucine (RHEA:45560)
- L-proline betaine = D-proline betaine (RHEA:51884)
- L-histidine = D-histidine (RHEA:59188)
- L-cysteine = D-cysteine (RHEA:59272)
- L-glutamine = D-glutamine (RHEA:59276)
- L-asparagine = D-asparagine (RHEA:59280)
- L-leucine = D-leucine (RHEA:59396)
- L-2-aminohexanoate = D-2-aminohexanoate (RHEA:59400)
- L-homoserine = D-homoserine (RHEA:59404)
- L-phenylalanine = D-phenylalanine (RHEA:59804)
- L-tyrosine = D-tyrosine (RHEA:59808)
- L-tryptophan = D-tryptophan (RHEA:60516)
- N-acetyl-D-phenylalanine = N-acetyl-L-phenylalanine (RHEA:62772)

Enzymes curated in Swiss-Prot (11 proteins, 11 organisms):
- Aeromonas hydrophila subsp. hydrophila (strain ATCC 7966 / DSM 30187 / BCRC 13018 / CCUG 14551 / JCM 1027 / KCTC 2358 / NCIMB 9240 / NCTC 8049): bsr (A0KLG5; experimental; PMID:24419381)
- Bacillus subtilis (strain 168): racX (P32960; experimental; PMID:28894939)
- Escherichia coli (strain K12): ygeA (P03813; experimental; PMID:28894939)
- Pseudomonas putida (Arthrobacter siderocapsulatus): bar (I6LNY0; experimental; PMID:23118975)
- Pseudomonas putida (strain ATCC 47054 / DSM 6125 / CFBP 8728 / NCIMB 11950 / KT2440): alr (Q88GJ9; experimental; PMID:23995642)
- Pseudomonas taetrolens: argR (I0J1I6; experimental; PMID:19300994, PMID:20564572)
- Pyrococcus horikoshii (strain ATCC 700860 / DSM 12428 / JCM 9974 / NBRC 100139 / OT-3): PH0138 (O57878; experimental; PMID:25963389, PMID:28343923)
- Vibrio cholerae serotype O1 (strain ATCC 39315 / El Tor Inaba N16961): bsrV (Q9KSE5; experimental; PMID:24419381)
- Vibrio parahaemolyticus serotype O3:K6 (strain RIMD 2210633): VPA1001 (Q87HG4; by sequence model)
- Vibrio vulnificus (strain CMCP6): alr (Q8D6Q0; by sequence model)
- Yersinia pestis: YPO1687 (Q8ZFL4; by sequence model)

Literature: PMID:24419381, PMID:19300994, PMID:23995642, PMID:5788493

Enzyme classification: EC 5.1.1.10, amino-acid racemase
Gene Ontology function: GO:0047661 amino-acid racemase activity
Cross-references: MetaCyc AMINO-ACID-RACEMASE-RXN; KEGG R01265
Rhea entry RHEA:18317.
